A biochemical reaction

Equation:
Citramalyl-CoA <=> Itaconyl-CoA + H2O

Compounds:
* H2O (C00001, H2O)
* Itaconyl-CoA (C00531, C26H40N7O19P3S)
* Citramalyl-CoA (C00904, C26H42N7O20P3S)

Substrate-product pairs:
* Itaconyl-CoA / Citramalyl-CoA (RC00730)

The reaction described above: citramalyl-CoA hydro-lyase
KEGG reaction R02490

Enzymes:
* itaconyl-CoA hydratase (EC 4.2.1.56)

Cross-references:
* RHEA: 13788
